Receptor: AQP1
Organism: Homo sapiens
Protein name: Aquaporin-1

Ligands in cell-cell communication lists:
1. EFEMP2 (EGF-containing fibulin-like extracellular matrix protein 2): listed by CellTalkDB, EMBRACE (via LIANA), LIANA consensus, LRdb, NicheNet v2, OmniPath ligrecextra, Ramilowski 2015, iTALK; literature supported; PMID 16189514, 16713569
2. KRTAP4-12 (Keratin-associated protein 4-12): listed by LRdb, OmniPath ligrecextra, Ramilowski 2015, iTALK; literature supported; PMID 16189514, 16713569
3. CALM1 (Calmodulin-1): listed by CellTalkDB, LIANA consensus; PMID 27643892
4. CALM3 (Calmodulin-3): listed by CellTalkDB, LIANA consensus; PMID 27643892
5. LIN7B (Protein lin-7 homolog B): listed by Cellinker (via LIANA), NicheNet v2
6. CA2 (Carbonic anhydrase 2): listed by Cellinker (via LIANA)
7. CALM2 (Calmodulin-2): listed by CellTalkDB; PMID 27643892
8. CTNNB1 (Catenin beta-1): listed by Cellinker (via LIANA)